Pathway figure: Schematization of metabolic pathway for phenylpropanoid (a), flavonoid (b), and circadian rhythm (c), as described by KEGG 111 after 1 h and 3 h from the end of UVB exposure in the peel of UV-B-treated peach fruit
Paper: Transcriptomic Analysis on the Peel of UV-B-Exposed Peach Fruit Reveals an Upregulation of Phenolic- and UVR8-Related Pathways. Marco Santin, et al. Plants (Basel). 2023 May;12(9). PMC10180693, F2
Text mining of the figure suggests these Homo sapiens genes: PAM, LRIT1, SHCBP1, CTH, SLC2A1, LYST, TNFSF14, COP1, CARD16, GNAO1, GNAI1, GNAI2, GNAI3, GNAT1, GNAT2, GNAT3, GNAZ, MEA1, REG3A, RP9, PDAP1, LPIN1, METTL9

Caption: Schematization of metabolic pathway for phenylpropanoid (a), flavonoid (b), and circadian rhythm (c), as described by KEGG 111 after 1 h and 3 h from the end of UVB exposure in the peel of UV-B-treated peach fruit. Arrows indicate the path from reagent to product. Red arrows underline genes encoding for enzyme that resulted in being over-expressed after 1 h of recovery; similarly, green arrows underline over-expressed genes after 3 h of recovery; yellow arrows are over-expressed DEGs active during both recovery times. Black arrows are for not-differentially expressed genes in the related pathways. No under-expressed genes were retrieved for the investigated pathways. Genes involved in the metabolic pathway are written in italics. Concerning the circadian rhythm map (c), genes involved in cellular regulation are within the square.
